# TetR/AcrR family transcriptional regulator, multidrug resistance operon repressor
KEGG ortholog K18136
Symbol: acrR

Pathways
* beta-Lactam resistance (map01501)

Functional classification
* KEGG Orthology (KO) > Brite Hierarchies > Protein families: genetic information processing > Transcription factors
* Transcription factors > Prokaryotic type > Helix-turn-helix > TetR/AcrR family

Cross-references
* COG: COG1309

References
* Dean CR et al. Role of the AcrAB-TolC efflux pump in determining susceptibility of Haemophilus influenzae to the novel peptide deformylase inhibitor LBM415. Antimicrob Agents Chemother 49:3129-35 (2005) doi:10.1128/AAC.49.8.3129-3135.2005
